2,4-dichlorophenoxyacetate degradation

Source: MetaCyc pathway diagram

Processes:
1. 2-oxoglutarate + O2 + 2,4-dichlorophenoxyacetate => glyoxylate + CO2 + 2,4-dichlorophenol + succinate
   catalysed by: TfdA
2. H+ + NADPH + 2,4-dichlorophenol + O2 => H2O + NADP+ + 3,5-dichlorocatechol
   catalysed by: TfdB; 2,4-dichlorophenol 6-monooxygenase II

Identifier: PWY-6085
